Olopatadine and mometasone furoate
KEGG drug D12501
Also called: Ryaltris (TN)

Properties
Component: (Olopatadine hydrochloride | Olopatadine), (Mometasone furoate | Mometasone furoate hydrate)

Efficacy
Anti-inflammatory

Diseases
Seasonal allergic rhinitis

Interactions
DDI search

Products
RYALTRIS (HIKMA SPECIALTY USA)

Classification
USP drug classification > Respiratory Tract/Pulmonary Agents > Respiratory Tract Agents, Other > Immunomodulators > Olopatadine Hydrochloride/ Mometasone Furoate

Comment
Product: D12501<US>

Cross-references
PubChem: 497620914
